# Rnase/Mrp complex

Organism: Homo sapiens

## Subunits
Ribonucleases P/MRP protein subunit POP1 (POP1, UniProt Q99575), EC 3.1.26.5. Component of ribonuclease P, a protein complex that generates mature tRNA molecules by cleaving their 5'-ends. Also a component of RNase MRP.
Ribonuclease P protein subunit p29 (POP4, UniProt O95707), EC 3.1.26.5. Part of ribonuclease P, a protein complex that generates mature tRNA molecules by cleaving their 5'-ends. May function with RPP38 to coordinate the nucleolar targeting and/or assembly of RNase P.
Ribonuclease P/MRP protein subunit POP5 (POP5, UniProt Q969H6), EC 3.1.26.5. Component of ribonuclease P, a protein complex that generates mature tRNA molecules by cleaving their 5'-ends. Also a component of RNase MRP.
Ribonuclease P protein subunit p20 (POP7, UniProt O75817), EC 3.1.26.5. Component of ribonuclease P, a protein complex that generates mature tRNA molecules by cleaving their 5'-ends. Also a component of RNase MRP complex, which cleaves pre-rRNA sequences.
Ribonuclease P protein subunit p14 (RPP14, UniProt O95059), EC 3.1.26.5. Part of ribonuclease P, a protein complex that generates mature tRNA molecules by cleaving their 5'-ends.
Ribonuclease P protein subunit p21 (RPP21, UniProt Q9H633), EC 3.1.26.5. Component of ribonuclease P, a protein complex that generates mature tRNA molecules by cleaving their 5'-ends.
Ribonuclease P protein subunit p25 (RPP25, UniProt Q9BUL9), EC 3.1.26.5. Component of ribonuclease P, a protein complex that generates mature tRNA molecules by cleaving their 5'-ends. Also a component of RNase MRP. This subunit binds to RNA.
Ribonuclease P protein subunit p30 (RPP30, UniProt P78346), EC 3.1.26.5. Component of ribonuclease P, a protein complex that generates mature tRNA molecules by cleaving their 5'-ends.
Ribonuclease P protein subunit p38 (RPP38, UniProt P78345), EC 3.1.26.5. Component of ribonuclease P, a protein complex that generates mature tRNA molecules by cleaving their 5'-ends. RPP38 may associate transiently with RNase P RNA as a factor involved in the transport of H1 RNA to the putative site of its assembly in the cell, the nucleolus.
Ribonuclease P protein subunit p40 (RPP40, UniProt O75818), EC 3.1.26.5. Component of ribonuclease P, a protein complex that generates mature tRNA molecules by cleaving their 5'-ends.